JASMONIC_ACID_BIOSYNTHESIS
Arabidopsis thaliana, PlantGSEA

jasmonic acid biosynthesis

Collection: other

Genes (20):
- ACX5 (acyl-CoA oxidase 5)
- AOC3 (allene oxide cyclase 3)
- LOX6 (PLAT/LH2 domain-containing lipoxygenase family protein)
- ACX1 (acyl-CoA oxidase 1)
- LOX5 (PLAT/LH2 domain-containing lipoxygenase family protein)
- PKT3 (peroxisomal 3-ketoacyl-CoA thiolase 3)
- OPR3 (oxophytodienoate-reductase 3)
- OPR1 (12-oxophytodienoate reductase 1)
- AOS (allene oxide synthase)
- AIM1 (Enoyl-CoA hydratase/isomerase family)
- LOX2 (lipoxygenase 2)
- OPCL1 (OPC-8:0 CoA ligase1)
- LOX1 (lipoxygenase 1)
- AOC2 (allene oxide cyclase 2)
- LOX3 (lipoxygenase 3)
- AOC4 (allene oxide cyclase 4)
- KAT5 (peroxisomal 3-keto-acyl-CoA thiolase 2)
- AOC1 (allene oxide cyclase 1)
- PKT4 (peroxisomal 3-ketoacyl-CoA thiolase 4)
- LOX4 (PLAT/LH2 domain-containing lipoxygenase family protein)
